A drug group

## Class
  Antineoplastic
  DG03139  PI3K inhibitor

This drug group is Dactolisib.
KEGG drug group DG01826

## Members
  D10552  Dactolisib (USAN/INN)
  D10616  Dactolisib tosylate (USAN)
